Organism: Bos taurus
Type: enzyme
General function: Involved in zinc ion binding

Associated metabolites
Zinc

Protein: Cysteine and histidine-rich protein 1 (gene CYHR1, UniProt Q7YR89, BMDBP02321)